A KEGG ortholog group

Functional classification:
  KEGG Orthology (KO) > Brite Hierarchies > Protein families: genetic information processing > Messenger RNA biogenesis
  Messenger RNA biogenesis > Eukaryotic type > mRNA surveillance and transport factors > mRNA cycle factors > P-body specific factors

The ortholog described above: protein nanos 3
KEGG ortholog K18761
Symbol: NANOS3, NOS3

Genes in model organisms:
  Homo sapiens (human): NANOS3
  Mus musculus (house mouse): Nanos3
  Rattus norvegicus (rat): Nanos3
  Danio rerio (zebrafish): nanos3

References:
  Julaton VT and Reijo Pera RA. NANOS3 function in human germ cell development. Hum Mol Genet 20:2238-50 (2011) doi:10.1093/hmg/ddr114
